SynGO synapse annotation of Snap25
Organism: Rattus norvegicus
Type: Gene Ontology causal activity model
Rationale: Botulinum neurotoxin A selectively cleaves the SNARE protein SNAP-25 when incubated with isolated synaptic membranes. Resulting in inhibition of neurotransmitter release.. Experimental description: Synaptosomes isolated from rat brains.
Gene products: Snap25

Annotated activities:
1. activity of Snap25 [cell fractionation, enzymatic activity assay, immunodetection assay, pharmacological assay, qualitative western immunoblotting: PMID 8103915]
   part of: synaptic vesicle exocytosis (occurs in glutamatergic synapse (part of brain)) [PMID 8103915]